L-lysine biosynthesis via DAP pathway in Syntrophomonas wolfei subsp. wolfei (strain DSM 2245B / Goettingen)

Class: Amino-acid biosynthesis

Sub-pathway: (S)-tetrahydrodipicolinate from L-aspartate
Step 4 of 4: 4-hydroxy-tetrahydrodipicolinate reductase, gene dapB (Swol_1273), UniProt Q0AXH2, EC 1.17.1.8
  (S)-2,3,4,5-tetrahydrodipicolinate + NAD(+) + H2O = (2S,4S)-4-hydroxy-2,3,4,5-tetrahydrodipicolinate + NADH + H(+) [RHEA:35323]
  (S)-2,3,4,5-tetrahydrodipicolinate + NADP(+) + H2O = (2S,4S)-4-hydroxy-2,3,4,5-tetrahydrodipicolinate + NADPH + H(+) [RHEA:35331]
  Location: Cytoplasm
  Evidence for the pathway: by sequence model
